Reaction: NAD+ + Xanthoxin <-> NADH + H+ + Abscisic aldehyde (SABIO-RK)

Arabidopsis thaliana: xanthoxin dehydrogenase (EC 1.1.1.288), ABA2 (Q9C826). Source: A unique short-chain dehydrogenase/reductase in Arabidopsis glucose signaling and abscisic acid biosynthesis and functions (PMID 12417697).
  Xanthoxin + NAD+ => H+ + Abscisic aldehyde + NADH; recombinant; pH 7.5, 30 °C; concentration(unknown compound) 0.05 mg/ml, Km(Xanthoxin) 2.02e-05 M, concentration(Xanthoxin) 1e-05 to 0.0001 M, concentration(NAD+) 0.005 M